Serines (cpd28171) in ModelSEED biochemistry

formula C3H7NO3, charge 0, mass 105.0; SMILES [NH3+]C(CO)C(=O)[O-]; InChIKey MTCFGRXMJLQNBG-UHFFFAOYSA-N

Synonyms: (L) or (D)-serine; D-or-L-serine

MetaCyc Serines

Formed in:
- H2O + Phosphoserines => Phosphate + Serines (rxn20629, EC 3.1.3.3)
- H2O + CPD-538 => H+ + Phosphoethanolamine + Serines (rxn41645, EC 3.1.4.13)